Lipoprotein biosynthesis (signal peptide cleavage) in Helicobacter pylori (strain ATCC 700392 / 26695) (Campylobacter pylori)

Class: Protein modification

Member: Lipoprotein signal peptidase, gene lspA (HP_0074), UniProt P25178, EC 3.4.23.36
  Release of signal peptides from bacterial membrane prolipoproteins. Hydrolyzes -Xaa-Yaa-Zaa-|-(S,diacylglyceryl)Cys-, in which Xaa is hydrophobic (preferably Leu), and Yaa (Ala or Ser) and Zaa (Gly or Ala) have small, neutral side chains.
  Location: Cell inner membrane; Multi-pass membrane protein
  Evidence for the pathway: by sequence model
